Candidate Homo sapiens genes, from OCR of the figure and alias matching: IL17RC, TRAF3, IL17RE, IL17RB, TBK1, USP25, TRAF2, TRADD, TAB2, FADD, CXCL1, CXCL2, CXCL3, CXCL10, CCL2, CCL7, CCL20, IFNG, CCL17, DEFB4B, CCL11, S100A9, LCN2, MMP1, MMP13

Caption: Map of Th17 cell signature cytokines and the IL-17 signaling transduction pathway. Several kinds of associations that were proven in this study are shown for several genes (Th17 cytokine genes, IL-17 family cytokine genes, and genes encoding downstream products of IL-17 signaling transduction) in this figure. Associations of genes that participate in intracellular transduction and the regulation of IL-17 signaling are not shown in the figure.
Paper: Estrogen Receptor Downregulates Expression of PD-1/PD-L1 and Infiltration of CD8+ T Cells by Inhibiting IL-17 Signaling Transduction in Breast Cancer. Chong Shuai, et al. Front Oncol. 2020;10:582863. PMC7545792, F8
Pathway figure: Map of Th17 cell signature cytokines and the IL-17 signaling transduction pathway
